Urea degradation in Alteromonas mediterranea (strain DSM 17117 / CIP 110805 / LMG 28347 / Deep ecotype)

Class: Nitrogen metabolism

Sub-pathway: CO(2) and NH(3) from urea (urease route)
Step 1 of 1: Urease subunit gamma, gene ureA (MADE_1014290), UniProt B4RSX7, EC 3.5.1.5
  urea + 2 H2O + H(+) = hydrogencarbonate + 2 NH4(+) [RHEA:20557]
  Location: Cytoplasm
  Evidence for the pathway: by sequence model
Step 1 of 1: Urease subunit beta, gene ureB (MADE_1014285), UniProt B4RSX8, EC 3.5.1.5
  urea + 2 H2O + H(+) = hydrogencarbonate + 2 NH4(+) [RHEA:20557]
  Location: Cytoplasm
  Evidence for the pathway: by sequence model
Step 1 of 1: Urease subunit alpha, gene ureC (MADE_1014280), UniProt B4RSX9, EC 3.5.1.5
  urea + 2 H2O + H(+) = hydrogencarbonate + 2 NH4(+) [RHEA:20557]
  Cofactors: Ni cation
  Location: Cytoplasm
  Evidence for the pathway: by sequence model
